Gene cluster studied by experiment.
Organism: Acinetobacter baumannii BAL_204
Genome: MN148381.1, 1-24890
Loci: 
Evidence: sugar utilization assay, NMR, Smith degradation, mass spectrometry, sequence homology analysis
PMID: 33159946

Genes in order:

wzc, 1-2187 (-): transporter, TC 8.A.3.3.2
wzb, 2207-2635 (-)
wza, 2640-3758 (-): transporter, TC 1.B.18.3.1
gna, 4096-5370 (+)
gtr110, 5400-6263 (+)
gtr79, 6256-7209 (+): CAZyme, GT2_Glycos_transf_2 + GT2
wzx, 7206-8453 (+)
ugd4, 8470-9633 (+)
rmlB, 9652-10719 (+)
rmlD, 10722-11615 (+)
rmlA, 11612-12502 (+)
rmlC, 12492-13043 (+)
gtr111, 13063-13881 (+): CAZyme, GT2_Glycos_transf_2 + GT2
wzy, 13909-14979 (+)
gtr112, 14988-15887 (+)
gtr82, 15887-16705 (+)
itrA3, 16746-17348 (+): transporter, TC 9.B.18.1.2
galU, 17379-18254 (+)
ugd, 18272-19534 (+)
gpi, 19531-21210 (+)
pgt1, 21651-23492 (+)
pgm, 23520-24890 (-)

Name of this entry: capsule polysaccharide biosynthesis locus of Acinetobacter baumannii BAL_204 (PUL0628).